# TLR2-TLR10 toll-like receptor complex
Organism: Homo sapiens
Complex Portal accession: CPX-2524
Assembly: Heterodimer

Type I membrane receptor that plays a crucial role in innate immunity by recognizing conserved patterns in diverse microbial molecules including lipoproteins, lipopeptides, lipopolysaccharide, flagellin, and nucleic acids

Properties: Ligand binding causes the TLR molecules to reorient their TIR domains (IPR000157), which allow docking of TIR containing proteins, such as MYD88 (Q99836) through TIR-TIR interactions.

Gene Ontology: plasma membrane (GO:0005886); toll-like receptor signaling pathway (GO:0002224); transmembrane signaling receptor activity (GO:0004888); receptor complex (GO:0043235); innate immune response (GO:0045087)

Components:
TLR2 (Toll-like receptor 2, UniProt O60603), 1 copy
TLR10 (Toll-like receptor 10, UniProt Q9BXR5), 1 copy

Evidence: physical interaction evidence used in manual assertion (ECO:0000353); intact:EBI-16877843
References: PMID 33576548, PMID 34180006